# SSX family
Organism: Homo sapiens
Source: HGNC, mainclass

Members (9):
SSX1, SSX2, SSX3, SSX4, SSX5, SSX6P, SSX7, SSX8P, SSX9P